Automatic matches of the figure's words to Homo sapiens gene names (unchecked): TLR2, VIT, TLR4, CCL2, TNF, TLR7, TLR3, TLR5

Caption: Innate immune components of the cathelicidin pathway showing dysregulation in the rosacea phenotype. Upregulation of the pathway is shown in red boxes and downregulation in blue boxes. hCAP18 (human cationic antimicrobial protein18 – cathelicidin precursor), KLK (kallikrein), M (monocyte-macrophage lineage cell), Neu (neutrophil), MC (mast cell), EC (epithelial or endothelial Cell), PAMP (pathogen associated molecular pattern), DAMP (damage associated molecular pattern), Il (Interleukin), TNF (Tumour Necrosis Factor), CCL2 (chemokine ligand 2), TLR (toll like receptor), AMI (acute myocardial infarction)
Paper: Rosacea scleritis and sclero-uveitis; under recognised and over treated. Josephine Richards, et al. J Ophthalmic Inflamm Infect. 2026;16(NA). PMC13000084, F3
Pathway figure: Innate immune components of the cathelicidin pathway showing dysregulation in the rosacea phenotype
